Lcn10, Nr4a1 mouse PMID:35757735
Organism: Mus musculus
Type: Gene Ontology causal activity model
Gene products: Lcn10, Nr4a1

Activities in causal order:
1. activity of Lcn10 [PMID 35757735]
   is causally upstream of or within step 2 (response to stress) [PMID 35757735]
2. response to stress
   occurs in: macrophage [PMID 35757735]
3. activity of Lcn10 [PMID 35757735]
   is causally upstream of or within step 4 (inflammatory response) [PMID 35757735]
4. inflammatory response
   occurs in: macrophage [PMID 35757735]
5. activity of Lcn10 [PMID 35757735]
   is causally upstream of or within heart development [PMID 35757735]
6. activity of Lcn10 [PMID 35757735]
   is causally upstream of or within response to X-ray [PMID 35757735]
7. activity of Lcn10 [PMID 35757735]
   is causally upstream of or within macrophage activation [PMID 35757735]
8. activity of Nr4a1 [PMID 35757735]
   is causally upstream of or within macrophage activation [PMID 35757735]
9. activity of Nr4a1 [PMID 35757735]
   is causally upstream of or within protein import into nucleus [PMID 35757735]
10. activity of Lcn10 [PMID 35757735]
   is causally upstream of or within response to lipopolysaccharide [PMID 35757735]
11. activity of Lcn10 [PMID 35757735]
   is causally upstream of or within response to type II interferon [PMID 35757735]